MNXR105857: Y+LAT2 Utilized transport

Reaction: Na(+) [side 1] + L-citrulline [side 2] + L-phenylalanine [side 1] = Na(+) [side 2] + L-citrulline [side 1] + L-phenylalanine [side 2]
Mass and charge balanced. Transport between compartments.

The same reaction in each source database:
- BiGG r1946 (Y+LAT2 Utilized transport): Sodium [cytosol] + L-Phenylalanine [cytosol] + L-Citrulline [extracellular] = L-Citrulline [cytosol] + Sodium [extracellular] + L-Phenylalanine [extracellular]
